Reaction catalysed:
- Exonucleolytic cleavage (in the presence of ATP) in either 5'- to 3'- or 3'- to 5'-direction to yield 5'-phosphooligonucleotides
Cofactors recorded on its proteins: Mg(2+) (12)

Swiss-Prot proteins (12 in 12 organisms):
- Borreliella burgdorferi (strain ATCC 35210 / DSM 4680 / CIP 102532 / B31) (Borrelia burgdorferi): recB (O51578)
- Buchnera aphidicola subsp. Acyrthosiphon pisum (strain APS) (Acyrthosiphon pisum symbiotic bacterium): recB (P57529)
- Buchnera aphidicola subsp. Baizongia pistaciae (strain Bp): recB (Q89AB3)
- Buchnera aphidicola subsp. Schizaphis graminum (strain Sg): recB (Q8K9A9)
- Chlamydia muridarum (strain MoPn / Nigg): recB (Q9PLT8)
- Chlamydia pneumoniae (Chlamydophila pneumoniae): recB (Q9Z7G7)
- Chlamydia trachomatis serovar D (strain ATCC VR-885 / DSM 19411 / UW-3/Cx): recB (O84645)
- Escherichia coli (strain K12): recB (P08394)
- Haemophilus influenzae (strain ATCC 51907 / DSM 11121 / KW20 / Rd): recB (P45157)
- Mycobacterium tuberculosis (strain ATCC 25618 / H37Rv): recB (P9WMQ3)
- Mycobacterium tuberculosis (strain CDC 1551 / Oshkosh): recB (P9WMQ2)
- Mycolicibacterium smegmatis (strain ATCC 700084 / mc(2)155) (Mycobacterium smegmatis): recB (A0QS29)

This is EC 3.1.11.5, exodeoxyribonuclease V.
Other names: E.coli exonuclease V; exonuclease V
Class: Hydrolases (EC 3.-.-.-) > Acting on ester bonds (EC 3.1.-.-) > Exodeoxyribonucleases producing 5'-phosphomonoesters (EC 3.1.11.-)
Comments:
- Preference for double-stranded DNA.
- Possesses DNA-dependent ATPase activity.
- Acts endonucleolytically on single-stranded circular DNA.
- Similar enzyme: Haemophilus influenzae ATP-dependent DNase.
